# Isotiquimide (USAN/INN)
KEGG drug D04635

[Properties]
* Formula: C11H14N2S
* Exact mass: 206.0878
* Mol weight: 206.31

[Efficacy]
* Anti-ulcerative

[Cross-references]
* CAS: 56717-18-1
* PubChem: 47206478
* LigandBox: D04635
